Orange, red, yellow: biosynthesis of azaphilone pigments in Monascus fungi †Electronic supplementary information (ESI) available: Complete description of methods and additional results; and tables and figures, including structure elucidation for compounds 1–10, 13–16, 19–25, 29–30 and 33–35. See DOI: 10.1039/c7sc00475c Click here for additional data file.
Orange, red, yellow: biosynthesis of azaphilone pigments in Monascus fungi †Electronic supplementary information (ESI) available: Complete description of methods and additional results; and tables and figures, including structure elucidation for compounds 1–10, 13–16, 19–25, 29–30 and 33–35. See DOI: 10.1039/c7sc00475c Click here for additional data file.  . Wanping Chen, et al. Chem Sci. 2017 Jul 1;8(7):4917-4925. PMC5603960, S2

. Proposed biosynthetic pathway for MonAzPs in M. ruber M7. Yellow pigments: 1, 2, 7–10, 13–17, 19–25, 29, 30, and 33–35. Orange pigments: 3, and 4. Red pigments: 5, 6, and 36. 36 is a model for amino acid derivatives of red MonAzPs. The spectral data is kept in ESI Sections 6 and 9. 12, 18, and 26–28 are too reactive to isolate, whereas other compounds in square brackets were detected by MS but were not present in high enough concentration for NMR analysis. The main MonAzPs pathway is emphasized with bold arrows. Shunt pathways that contribute to the diversity of yellow pigments are boxed in color. See text for abbreviations. Red atoms and bonds indicate the chemical changes.

Automatic matches of the figure's words to Homo sapiens gene names (unchecked): MTR, H1-5, H1-1
